Type: protein
Organism: Homo sapiens

Targets:
1. [this protein] up-regulates Cilium_assembly (phenotype) (indirect). PMID 32348467
2. [this protein] up-regulates Plus-end directed sliding movement (phenotype) (indirect). PMID 19773780
3. [this protein] up-regulates the activity of CIT by binding. PMID 16431929

Regulator: KIF14
Identifier: Q15058
Protein name: Kinesin-like protein KIF14